sciadopitysin
Canis lupus familiaris, Comparative Toxicogenomics Database, MeSH C086243

Effects on cell and tissue processes:
- sciadopitysin promotes the reaction [Paraquat results in decreased cellular metabolic process], in Madin Darby Canine Kidney Cells, Cell Line (PMID 30790579)
